RHEA:47400: 3-oxo-(9Z-octadecenoyl)-CoA + CoA = (7Z)-hexadecenoyl-CoA + acetyl-CoA

Left side:
- 3-oxo-(9Z-octadecenoyl)-CoA [3-oxooleoyl-CoA(4−)]: CHEBI:87695; formula C39H62N7O18P3S, charge -4; SMILES CCCCCCCC/C=C\CCCCCC(=O)CC(=O)SCCNC(=O)CCNC(=O)[C@H](O)C(C)(C)COP(=O)([O-])OP(=O)([O-])OC[C@H]1O[C@@H](n2cnc3c(N)ncnc32)[C@H](O)[C@@H]1OP(=O)([O-])[O-]
- CoA [coenzyme A(4−)]: CHEBI:57287; formula C21H32N7O16P3S, charge -4; SMILES CC(C)(COP(=O)([O-])OP(=O)([O-])OC[C@H]1O[C@@H](n2cnc3c(N)ncnc32)[C@H](O)[C@@H]1OP(=O)([O-])[O-])[C@@H](O)C(=O)NCCC(=O)NCCS
Right side:
- (7Z)-hexadecenoyl-CoA [(7Z)-hexadecenoyl-CoA(4−)]: CHEBI:87698; formula C37H60N7O17P3S, charge -4; SMILES CCCCCCCC/C=C\CCCCCC(=O)SCCNC(=O)CCNC(=O)[C@H](O)C(C)(C)COP(=O)([O-])OP(=O)([O-])OC[C@H]1O[C@@H](n2cnc3c(N)ncnc32)[C@H](O)[C@@H]1OP(=O)([O-])[O-]
- acetyl-CoA [acetyl-CoA(4−)]: CHEBI:57288; formula C23H34N7O17P3S, charge -4; SMILES CC(=O)SCCNC(=O)CCNC(=O)[C@H](O)C(C)(C)COP(=O)([O-])OP(=O)([O-])OC[C@H]1O[C@@H](n2cnc3c(N)ncnc32)[C@H](O)[C@@H]1OP(=O)([O-])[O-]
Reaction SMILES (left to right): CCCCCCCC/C=C\CCCCCC(=O)CC(=O)SCCNC(=O)CCNC(=O)[C@H](O)C(C)(C)COP(=O)([O-])OP(=O)([O-])OC[C@H]1O[C@@H](N2C=NC3=C2N=CN=C3N)[C@H](O)[C@@H]1OP(=O)([O-])[O-].CC(C)(COP(=O)([O-])OP(=O)([O-])OC[C@H]1O[C@@H](N2C=NC3=C2N=CN=C3N)[C@H](O)[C@@H]1OP(=O)([O-])[O-])[C@@H](O)C(=O)NCCC(=O)NCCS>>CCCCCCCC/C=C\CCCCCC(=O)SCCNC(=O)CCNC(=O)[C@H](O)C(C)(C)COP(=O)([O-])OP(=O)([O-])OC[C@H]1O[C@@H](N2C=NC3=C2N=CN=C3N)[C@H](O)[C@@H]1OP(=O)([O-])[O-].CC(=O)SCCNC(=O)CCNC(=O)[C@H](O)C(C)(C)COP(=O)([O-])OP(=O)([O-])OC[C@H]1O[C@@H](N2C=NC3=C2N=CN=C3N)[C@H](O)[C@@H]1OP(=O)([O-])[O-]
Status: approved, chemically balanced.
Gene Ontology function: GO:0003988 acetyl-CoA C-acyltransferase activity
Specific form of: a long-chain fatty acyl-CoA + acetyl-CoA = a long-chain 3-oxo-fatty acyl-CoA + CoA (RHEA:78899)

Enzymes curated in Swiss-Prot (17 proteins, 8 organisms):
- Rattus norvegicus (Rat): Acaa1b, 3-ketoacyl-CoA thiolase B, peroxisomal (P07871; physiological direction left-to-right; by similarity); Scp2, Sterol carrier protein 2 (P11915; physiological direction left-to-right; experimental; PMID:8063752); Acaa1a, 3-ketoacyl-CoA thiolase A, peroxisomal (P21775; physiological direction left-to-right; by similarity); Hadhb, Trifunctional enzyme subunit beta, mitochondrial (Q60587; physiological direction left-to-right; by similarity)
- Bos taurus (Bovine): HADHB, Trifunctional enzyme subunit beta, mitochondrial (O46629; physiological direction left-to-right; by similarity); SCP2, Sterol carrier protein 2 (P07857; physiological direction left-to-right; by similarity)
- Gallus gallus (Chicken): SCP2, Sterol carrier protein 2 (Q07598; physiological direction left-to-right; by similarity)
- Homo sapiens (Human): ACAA1, 3-ketoacyl-CoA thiolase, peroxisomal (P09110; physiological direction left-to-right; curator inference; PMID:2882519); SCP2, Sterol carrier protein 2 (P22307; physiological direction left-to-right; by similarity); HADHB, Trifunctional enzyme subunit beta, mitochondrial (P55084; physiological direction left-to-right; curator inference; PMID:1550553, PMID:38372965)
- Macaca fascicularis (Crab-eating macaque) (Cynomolgus monkey): HADHB, Trifunctional enzyme subunit beta, mitochondrial (Q8HXX4; physiological direction left-to-right; by similarity)
- Mus musculus (Mouse): Scp2, Sterol carrier protein 2 (P32020; physiological direction left-to-right; by similarity); Acaa1b, 3-ketoacyl-CoA thiolase B, peroxisomal (Q8VCH0; physiological direction left-to-right; by similarity); Acaa1a, 3-ketoacyl-CoA thiolase A, peroxisomal (Q921H8; physiological direction left-to-right; by similarity); Hadhb, Trifunctional enzyme subunit beta, mitochondrial (Q99JY0; physiological direction left-to-right; by similarity)
- Oryctolagus cuniculus (Rabbit): SCP2, Sterol carrier protein 2 (O62742; physiological direction left-to-right; by similarity)
- Pan troglodytes (Chimpanzee): HADHB, Trifunctional enzyme subunit beta, mitochondrial (Q5R1W7; physiological direction left-to-right; by similarity)

Literature: PMID:8063752
